Curated chemical-gene interactions, Comparative Toxicogenomics Database
Organism: organism not stated

The compound analog results in decreased activity of protein:
- ACHE, CA1, CA2 (PMID 29149534)

Compound: Benzimidazoles (MeSH D001562)
